Increased, fibroblast proliferation and myofibroblast differentiation leads to Increase, Collagen accumulation
Key event relationship 2652, AOP-Wiki
Upstream event: Increased, fibroblast proliferation and myofibroblast differentiation
Downstream event: Increase, Collagen accumulation

Part of:
- Substance interaction with the pulmonary resident cell membrane components leading to pulmonary fibrosis (AOP 173)

Description:
When activated, fibroblasts migrate to the site of tissue injury and build a provisional extracellular matrix (ECM), which is then used as a scaffold for tissue regeneration. Activated fibroblasts in turn produce Interleukin (IL)-13, IL-6, IL-1β and Transforming growth factor beta (TGF-β), propagating the response. In the second phase, which is the proliferative phase, angiogenesis is stimulated to provide vascular perfusion to the wound. During this phase more fibroblasts are proliferated and they acquire Alpha-smooth muscle actin (α-SMA) expression and become myofibroblasts. Thus, myofibroblasts exhibit features of both fibroblasts and smooth muscle cells. The myofibroblasts synthesise and deposit ECM components that eventually replace the provisional ECM. Because of their contractile properties, they play a major role in contraction and closure of the wound tissue (Darby et al., 2014). Apart from secreting ECM components, myofibroblasts also secrete proteolytic enzymes such as metalloproteinases and their inhibitors tissue inhibitor of metalloproteinases, which play a role in the final phase of the wound healing which is scar formation phase or tissue remodelling.
During this final phase, new synthesis of ECM is suppressed to allow remodelling. The wound is resolved with the secretion of procollagen type 1 and elastin, and infiltrated cells including inflammatory cells, fibroblasts and myofibroblasts are efficiently removed by cellular apoptosis. However, in the presence of continuous stimulus resulting in excessive tissue damage, uncontrolled healing process is initiated involving exaggerated expression of pro-fibrotic cytokines and growth factors such as TGF-β, excessive proliferation of fibroblasts and myofibroblasts, increased synthesis and deposition of ECM components, inhibition of reepithelialisation, all of which lead to replacement of the normal architecture of the alveoli and fibrosis (Ueha et al., 2012; Wallace et al., 2007).

Biological plausibility:
The biological plausibility of this KER is high. There is an accepted mechanistic relationship between activated myofibroblasts, and the capacity to secrete collagen (Hinz, 2016a; Hinz, 2016b; Hu and Phan, 2013).

Empirical evidence:
The empirical evidence to support this KER is high. It is generally accepted knowledge that activated myofibroblasts are collagen secreting cells (Blaauboer et al., 2014; Hinz, 2016a; Li et al., 2017; For additional references see Table 1).
Mice infused subcutaneously with bleomycin showed pronounced lung fibrosis, characterised by elevated levels of TGF-β1 and collagen genes (Hoyt and Lazo, 1988). Radiation induced lung fibrosis was shown to precede high levels of TGF-β1 expression (Yi et al., 1996). Mice lacking TGF-β-receptor II showed resistance to bleomycin induced lung fibrosis (Li et al., 2011). Inhibition of fibroblast proliferation and differentiation by counteracting the activity of TGF-β attenuates bleomycin-induced lung fibrosis (Chen et al., 2013; Guan et al., 2016). Adenoviral vector-mediated gene transfer based transient overexpression of TGF-β1 in lungs of mice induced progressive lung fibrosis (Bonniaud et al., 2004). Targeted inhibition of Wnt/β-catenin signalling by a small molecule drug inhibited the mesenchymal-myofibroblast transition and repressed matrix gene expression leading to attenuated lung fibrosis (Cao et al., 2018).
Dose-Response Relationship:
There are a number of in vitro and in vivo studies that indicate a dose-response relationship in this KER. At a higher dose of the stressor, an increased in fibroblast proliferation and myofibroblast differentiation leads to increases in ECM deposition.
Ma et al. (2017) studied the role of epithelial-mesenchymal transition (EMT) in cerium oxide (CeO2) induced fibrosis. Male Sprague-Dawley rats were exposed to 0.15-7 mg/kg CeO2 via intratracheal instillation and sacrificed at various times post-exposure. At 28 days post-exposure there was a dose-dependent increase in hydroxyproline content in lung tissue. Mice exposed to 3.5 mg/kg showed an increase in soluble collagen levels in bronchoalveolar lavage fluid (BALF) at day 3 and day 28 and an increase in α-SMA expression levels in lung tissue with a peak at day 1 post-exposure. From CeO2-exposed rats (3.5 mg/kg), macrophages, fibroblast, and alveolar epithelial cells type II (AEC2s) cells were isolated. Macrophages produced TGF-β1 with peaks at day 3 and 10 post-exposure. Fibroblast proliferation decreased in a dose-dependent manner, and an increase in the levels of α-SMA in fibroblasts and AEC2s at day 28 post-exposure. They concluded that CeO2 exposure affects fibroblast function and induces EMT in AEC2s cells.
Blaauboer et al. (2014) studied the expression of elastin (ELN), type V collagen, and tenascin C (TNC) during the development of lung fibrosis and the effect of myofibroblast differentiation on this expression. Female C57Bl/6 mice were exposed to a single intratracheal instillation bleomycin 30 µl (1.25 U/ml in PBS). Seven days before sacrifice, mice received 35 µl deuterated water (D2O)/g via intraperitoneal injection to label new collagen. Mice were sacrificed 1, 3, 4 or 5 weeks post-exposure. An increase in the level of α-SMA protein level in histological staining was observed, with a peak after 2 weeks. ECM proteins levels increased (histological staining). Elastin increased in a time-dependent manner with a peak after 4 weeks. Type V collagen and TNC increased after 1 week and decreased over time. They found that gene expression of ELN, type V collagen and TNC highly correlated to new collagen formation. Primary normal human lung fibroblast and human fetal lung fibroblast were exposed to different concentrations of TGF-β1. The expression of Actin assembly-inducing protein (ACTA), Collagen alpha-1(I) chain (COL1A1), ELN, Collagen type V alpha 1 chain (COL5A1) and TNC increased in a dose-response relationship after 24 h. Fibroblast cultured in ELN coatings and stimulated with 10 ng/ml TGF-β1 for 48 h, showed an increase in the levels of ACTA2, COL1A1, and ELN. The In vitro study demonstrated that fibrotic changes in the composition of the ECM have a regulatory role during fibrosis development.
Judge et al. (2015) determined that the Lactate dehydrogenase-A (LDHA) enzyme was upregulated in radiation and that lactate is required for radiation-induced myofibroblast differentiation. In lung biopsies obtained from patients who received thoracic radiation for cancer treatment, an overexpression of LDHA and α-SMA by immunostaining was seen, as well as the accumulation of collagen fibers. Mice C57BL/6mice were exposed to 5 Gray (Gy) total body plus 10 Gy thoracic radiation. They found that LDHA overexpressed in lungs at 26 week, and LDHA mRNA increased over time at 16-26 weeks (post-radiation). Primary human lung fibroblasts were exposed to 3, and 7 Gy. At the highest dose 5 days post-radiation, an increase in the levels of LDHA protein expression, extracellular acidification, lactate levels in supernatants, α-SMA protein expression, soluble collagen I, Col1A1, and Collagen type III alpha 1 chain (Col3A1) mRNA levels, and TGF-β1 bioactivity was seen. LDHA siRNA and an LDH inhibitor, inhibits radiation-induced myofibroblast differentiation.
Lai et al. (2018) studied whether copper oxide (CuO) nanoparticles (NPs) could induce epithelial cell injury, pulmonary inflammation, and fibrosis in C57BL/6 mice. Animals were nasally instilled with 1, 2.5, 5, and 10 mg/kg of CuO NPs, and responses were evaluated at 7, 14, and 28 days post-exposure. In a dose-dependent manner, authors found increased mRNA levels of proinflammatory genes such as C-C motif chemokine ligand (CCL)-2, CCL-3, IL-4, IL-10, Interferon gamma (IFN-α), and TGF-β1 in lung tissue. Cell apoptosis was also increased in a dose-dependent manner at 1, 2.5, and 5 mg/Kg. Also, the increase of TGF-β1 in BALF at day 14 and the increase of α-SMA at day 28 in lung tissue followed a dose-response relationship at 2.5 and 5 mg/Kg. After 28 days of exposure, there was an increase in collagen-I and hydroxyproline content at 2.5 and 5 mg/Kg.
Temporal Relationship:
In vitro and in vivo studies highlight the temporal relationship between the two KEs in this KER.
Osterholzer et al. (2013) evaluated local inflammation and fibrosis after a targeted epithelial insult. Wild type (WT) C57BL/6 and transgenic mice expressing the diphtheria toxin (DT) receptor were intraperitoneally injected with DT once daily for 14 days at a dose of 10.0 µg/kg in 100 µl of PBS. Observations were evaluated at various days post-DT initiation. At day 7 and 14, an accumulation of exudate macrophages and Ly-6Chigh monocytes was observed. The immunophenotype of ExM and Ly-6Chigh monocytes at day 14 showed an expression of arginase, inducible nitric oxide synthase (iNOs), IL-13, TGF-β, CD45+, Type 1 collagen (Col1)+, and C-C motif chemokine-receptor (CCR)4. CCR2 deficient mice (CCR2-/-) did not show an accumulation of inflammatory cells and fibrosis. Finally, at day 21, lung collagen deposition was evident, as measured by hydroxyproline content.
Fang et al. (2018) studied the EMT characterized by the loss of endothelial specific markers (Cadherine 5 [Cdh5], Platelet and endothelial cell adhesion molecule 1 [PECAM1]), the acquisition of the mesenchymal markers (Col1A1, Acta 2), and the expression of α-SMA and Collagen I and III. Stock TEK-Green fluorescent protein (GFP) 287 Sato/JNiu Tie2-GFP mice were administered with 0.5 g/Kg silicon dioxide (SiO2) instilled intratracheally in one dose. After 28 days of treatment GFP were localized with α-SMA/Acta2 and the amount of Sirius red (collagen I and III) increased. Mouse microvascular lung cells were exposed to 50 µg/cm2 for 0, 6, 12, 24, and 48 h. An increase in the level of mesenchymal markers, a decrease in the level of endothelial markers, and an increase in cell proliferation and migration were observed after 12 h in a time-dependent manner. The exposure to SiO2 increased the expression of circHECTD1 (a circular RNA which regulates the SiO2-induced EMT) after 1, 3 and 24 h of exposure, and decrease the expression of HECTD1 12, 24 and 48 h post-exposure.
Activated macrophages secrete Metalloproteinase inhibitor 1 (TIMP1) into the ECM to inhibit matrix metalloproteinases and this could promote cell proliferation and inhibit fibroblast apoptosis through CD63/integrin β1 ERK signaling. Dong et al. (2017) characterized TiMP1 expression after multi-walled carbon nanotube (MWCNT) exposure. Male C57BL/6J WT and B6.129S4-Timp1tm1Pds/J (Timp1 Knockout [KO]) mice were administered with MWCNTs at 40 µg per mouse by pharyngeal aspiration. Lungs were harvested at 1, 3, 7- and 14-days post-exposure. TIMP1 mRNA and protein levels increased in lung, BALF and serum at day 1, and then decreased over time. A similar behavior was observed for Fibronectin 1 (FN1), Fibroblast-specific protein-1 (FSP), Ki67 and Proliferating cell nuclear antigen (PCNA) expression, which are markers of proliferation, with a peak at 7 and 14 days post-exposure. Collagen deposition was observed at 1 day post-exposure with a peak at day 7. At day 7 they also observed an increase in the expression of Heat shock protein (Hsp)47, vimentin, α-SMA, Platelet derived growth factor receptor beta (PDGFR-β), and genes involved in cell cycle regulation (Mitotic checkpoint serine/threonine-protein kinase BUB1 beta [Bub1β], Macrophage-capping protein [Capg], Histone H3-like centromeric protein A [Cenpa], Kinesin-like protein Kif2c, Kinesin-like protein Kif22, Minichromosome maintenance complex component 5 [Mcm5], Polo like kinase 1 [Plk1] and Tubulin alpha-6 chain [Tuba 6]). TIMP1 KO mice displayed reduced responses. The formation of TIMP1/CD63/integrin b1 complex on the cell surface lead to an activation of the extracellular signal-regulated kinases (Erk)1/3 pathway.
Hu et al. (2015) studied the effects of conditional mesenchymal-specific deletion of Neurogenic locus notch homolog protein 1 (Notch1) on pulmonary fibrosis. A conditional KO of Notch1 (CKO) in collagen I-expressing mesenchymal cells was generated (Notch1fl/fl, Col1a2-cre-ER(T)+/0). Col1a2-cre-ER(T)+/0 with WT Notch1 mice and CKO were given daily intraperitoneal injections of tamoxifen for 8 days to induce mesenchymal cell-specific expression of the Cre-ER(T) recombinase and the removal of the floxed Notch1 (Notch1 CKO Mice). Control mice and Notch1 CKO were injected endotracheally with 2 U/Kg Bleomycin. Mice were sacrificed after 7, 14, and 21 days. Jagged1 (Jag-1) and Notch1 protein expression increased with a peak at 7- and 14-days post-exposure. After 14 days of the treatment, an increase in the levels of mRNA and protein of α-SMA and Col1 was seen, as well as an increase in the percentage of α-SMA+ lung fibroblasts. 28 days post-exposure there was an increase in the content of hydroxyproline in lungs. CKO mice showed a significant attenuation of collagen deposition and myofibroblast differentiation.
Li et al. (2017) evaluated whether low-dose cadmium exposure induces peribronchiolar fibrosis through site-specific phosphorylation of vimentin. C57BL/6 mice were exposed to 0.009 or 0.018 mg/kg cadmium chloride (CdCl2) via non-surgical intratracheal instillation in saline every other day for eight weeks. On weeks 1, 2, 4, and 8, mice were sacrificed, and lungs were removed for histology. At week 4, the expression of α-SMA and collagen-I increased. Also, subepithelial thickness and airway resistance increased at this time point. Collagen content was also raised in a time-dependent manner. In a parallel experiment, primary human fibroblasts were incubated with CdCl2 at 5, 10, and 20 μM for 3 h and then allowed to recover for 3, 24, 48, and 72 h. α-SMA protein expression and soluble collagen increased in a dose-dependent manner; meanwhile, α-SMA, fibronectin, and collagen-I increased in a time-dependent manner. These results demonstrated that cadmium induces myofibroblast differentiation and ECM deposition around small airways.

Uncertainties and inconsistencies:
Several studies have shown that inhibition of TGF-β involved in fibroblast activation and collagen deposition results in attenuated fibrotic response in lungs; however, results are inconsistent. More studies are required to support the quantitative KER.

References:
-
Blaauboer ME, Boeijen FR, Emson CL, Turner SM, Zandieh-Doulabi B, Hanemaaijer R, Smit TH, Stoop R, Everts V. Extracellular matrix proteins: a positive feedback loop in lung fibrosis? Matrix Biol. 2014 Feb;34:170-8. doi: 10.1016/j.matbio.2013.11.002.
-
Bonniaud P, Kolb M, Galt T, Robertson J, Robbins C, Stampfli M, Lavery C, Margetts PJ, Roberts AB, Gauldie J. Smad3 null mice develop airspace enlargement and are resistant to TGF-beta-mediated pulmonary fibrosis. J Immunol. 2004 Aug 1;173(3):2099-108. doi: 10.4049/jimmunol.173.3.2099.
-
Cao H, Wang C, Chen X, Hou J, Xiang Z, Shen Y, Han X. Inhibition of Wnt/β-catenin signaling suppresses myofibroblast differentiation of lung resident mesenchymal stem cells and pulmonary fibrosis. Sci Rep. 2018 Sep 11;8(1):13644. doi: 10.1038/s41598-018-28968-9.
-
Chen YL, Zhang X, Bai J, Gai L, Ye XL, Zhang L, Xu Q, Zhang YX, Xu L, Li HP, Ding X. Sorafenib ameliorates bleomycin-induced pulmonary fibrosis: potential roles in the inhibition of epithelial-mesenchymal transition and fibroblast activation. Cell Death Dis. 2013 Jun 13;4(6):e665. doi: 10.1038/cddis.2013.154.
-
Dong J, Ma Q. TIMP1 promotes multi-walled carbon nanotube-induced lung fibrosis by stimulating fibroblast activation and proliferation. Nanotoxicology. 2017 Feb;11(1):41-51. doi: 10.1080/17435390.2016.1262919.
-
Fang S, Guo H, Cheng Y, Zhou Z, Zhang W, Han B, Luo W, Wang J, Xie W, Chao J. circHECTD1 promotes the silica-induced pulmonary endothelial-mesenchymal transition via HECTD1. Cell Death Dis. 2018 Mar 14;9(3):396. doi: 10.1038/s41419-018-0432-1.
-
Guan R, Wang X, Zhao X, Song N, Zhu J, Wang J, Wang J, Xia C, Chen Y, Zhu D, Shen L. Emodin ameliorates bleomycin-induced pulmonary fibrosis in rats by suppressing epithelial-mesenchymal transition and fibroblast activation. Sci Rep. 2016 Oct 24;6:35696. doi: 10.1038/srep35696.
-
Hinz B. Myofibroblasts. Exp Eye Res. 2016a Jan;142:56-70. doi: 10.1016/j.exer.2015.07.009.
-
Hinz B. The role of myofibroblasts in wound healing. Curr Res Transl Med. 2016b Oct-Dec;64(4):171-177. doi: 10.1016/j.retram.2016.09.003.
-
Hoyt DG, Lazo JS. Alterations in pulmonary mRNA encoding procollagens, fibronectin and transforming growth factor-beta precede bleomycin-induced pulmonary fibrosis in mice. J Pharmacol Exp Ther. 1988 Aug;246(2):765-71.
-
Hu B, Phan SH. Myofibroblasts. Curr Opin Rheumatol. 2013 Jan;25(1):71-7. doi: 10.1097/BOR.0b013e32835b1352.
-
Hu B, Wu Z, Bai D, Liu T, Ullenbruch MR, Phan SH. Mesenchymal deficiency of Notch1 attenuates bleomycin-induced pulmonary fibrosis. Am J Pathol. 2015 Nov;185(11):3066-75. doi: 10.1016/j.ajpath.2015.07.014.
-
Judge JL, Owens KM, Pollock SJ, Woeller CF, Thatcher TH, Williams JP, Phipps RP, Sime PJ, Kottmann RM. Ionizing radiation induces myofibroblast differentiation via lactate dehydrogenase. Am J Physiol Lung Cell Mol Physiol. 2015 Oct 15;309(8):L879-87. doi: 10.1152/ajplung.00153.2015.
-
Lai X, Zhao H, Zhang Y, Guo K, Xu Y, Chen S, Zhang J. Intranasal Delivery of Copper Oxide Nanoparticles Induces Pulmonary Toxicity and Fibrosis in C57BL/6 mice. Sci Rep. 2018 Mar 14;8(1):4499. doi: 10.1038/s41598-018-22556-7.
-
Li M, Krishnaveni MS, Li C, Zhou B, Xing Y, Banfalvi A, Li A, Lombardi V, Akbari O, Borok Z, Minoo P. Epithelium-specific deletion of TGF-β receptor type II protects mice from bleomycin-induced pulmonary fibrosis. J Clin Invest. 2011 Jan;121(1):277-87. doi: 10.1172/JCI42090.
-
Li FJ, Surolia R, Li H, Wang Z, Liu G, Liu RM, Mirov SB, Athar M, Thannickal VJ, Antony VB. Low-dose cadmium exposure induces peribronchiolar fibrosis through site-specific phosphorylation of vimentin. Am J Physiol Lung Cell Mol Physiol. 2017 Jul 1;313(1):L80-L91. doi: 10.1152/ajplung.00087.2017.
-
Ma J, Bishoff B, Mercer RR, Barger M, Schwegler-Berry D, Castranova V. Role of epithelial-mesenchymal transition (EMT) and fibroblast function in cerium oxide nanoparticles-induced lung fibrosis. Toxicol Appl Pharmacol. 2017 May 15;323:16-25. doi: 10.1016/j.taap.2017.03.015.
-
Osterholzer JJ, Olszewski MA, Murdock BJ, Chen GH, Erb-Downward JR, Subbotina N, Browning K, Lin Y, Morey RE, Dayrit JK, Horowitz JC, Simon RH, Sisson TH. Implicating exudate macrophages and Ly-6C(high) monocytes in CCR2-dependent lung fibrosis following gene-targeted alveolar injury. J Immunol. 2013 Apr 1;190(7):3447-57. doi: 10.4049/jimmunol.1200604.
-
Ueha S, Shand FH, Matsushima K. Cellular and molecular mechanisms of chronic inflammation-associated organ fibrosis. Front Immunol. 2012 Apr 10;3:71. doi: 10.3389/fimmu.2012.00071.
-
Wallace WA, Fitch PM, Simpson AJ, Howie SE. Inflammation-associated remodelling and fibrosis in the lung - a process and an end point. Int J Exp Pathol. 2007 Apr;88(2):103-10. doi: 10.1111/j.1365-2613.2006.00515.x.
-
Yi ES, Bedoya A, Lee H, Chin E, Saunders W, Kim SJ, Danielpour D, Remick DG, Yin S, Ulich TR. Radiation-induced lung injury in vivo: expression of transforming growth factor-beta precedes fibrosis. Inflammation. 1996 Aug;20(4):339-52. doi: 10.1007/BF01486737.